CBSS-312309.3.peg.1965

Functional roles, each with the reactions it catalyses.

Uridylate kinase (EC 2.7.4.-)
  rxn00119: ATP + UMP <=> ADP + UDP
  rxn01517: ATP + dUMP <=> ADP + dUDP
Methionine aminopeptidase (EC 3.4.11.18)
  rxn00650: H2O + Cys-Gly <=> Glycine + L-Cysteine
  rxn12633: H2O + ala-L-asp-L <=> L-Alanine + L-Aspartate
  rxn12634: H2O + gly-glu-L <=> L-Glutamate + Glycine
  rxn12635: H2O + Gly-Met <=> Glycine + L-Methionine
  rxn12636: H2O + H+ + met-L-ala-L <=> L-Alanine + L-Methionine
  rxn12637: H2O + gly-asp-L <=> Glycine + L-Aspartate
  rxn12638: H2O + gly-pro-L <=> Glycine + L-Proline
  rxn12639: H2O + Ala-Gln <=> L-Alanine + L-Glutamine
  rxn12640: H2O + ala-L-glu-L <=> L-Glutamate + L-Alanine
  rxn12641: H2O + L-alanylglycine <=> Glycine + L-Alanine
  rxn12642: H2O + Ala-His <=> L-Alanine + H+ + L-Histidine
  rxn12643: H2O + Ala-Leu <=> L-Alanine + L-Leucine
  rxn12644: H2O + ala-L-Thr-L <=> L-Alanine + L-Threonine
  rxn12645: H2O + gly-asn-L <=> Glycine + L-Asparagine
  rxn12646: H2O + Gly-Gln <=> Glycine + L-Glutamine
  rxn12844: H2O + Gly-Cys <=> Glycine + L-Cysteine
  rxn12845: H2O + Gly-Leu <=> Glycine + L-Leucine
  rxn12846: H2O + Gly-Phe <=> Glycine + L-Phenylalanine
  rxn12847: H2O + Gly-Tyr <=> Glycine + L-Tyrosine
SSU ribosomal protein S2p (SAe)
  rxn13782: (nothing) <=> Protein biosynthesis

Class: Clustering-based subsystems